Kinetic measurements of one enzymatic reaction
Homo sapiens: (S)-2-hydroxy-acid oxidase (EC 1.1.3.15).
  forward direction; rate law Michaelis-Menten; recombinant; pH 7.5, 37 °C; concentration(Glyoxylate) 5e-05 to 0.004 M, kcat/Km(Glyoxylate) 320 ± 50 M^-1 s^-1, kcat 0.7 ± 0.1 s^-1, Km(Glyoxylate) 0.0022 ± 0.00036 M, concentration(unknown compound) 1e-07 M
Oryza sativa: (S)-2-hydroxy-acid oxidase (EC 1.1.3.15).
  forward direction; pH 8, 30 °C; Km(Glyoxylate) 0.00453 M, concentration(Riboflavin-5-phosphate) 0.0001 M, concentration(Glyoxylate) 0.005 M
  forward direction; rate law Competitive product inhibition; pH 8, 30 °C; concentration(Riboflavin-5-phosphate) 0.0001 M, concentration(Glyoxylate) 0.005 M, Ki(Oxalate) 0.00165 M
  forward direction; pH 8, 30 °C; concentration(Riboflavin-5-phosphate) 0.0001 M, Km(Glyoxylate) 0.00505 M, concentration(Glyoxylate) 0.005 M
  forward direction; rate law Competitive product inhibition; pH 8, 30 °C; concentration(Riboflavin-5-phosphate) 0.0001 M, concentration(Glyoxylate) 0.005 M, Ki(Oxalate) 0.00152 M

Reaction: H2O + O2 + Glyoxylate <-> H2O2 + Oxalate (SABIO-RK)